Pathway figure: COMMENTARY: IL-4 AND IL-13 RECEPTORS AND SIGNALING
Paper: COMMENTARY: IL-4 AND IL-13 RECEPTORS AND SIGNALING. Sarah M McCormick, et al. Cytokine. ;75(1):38-50. PMC4546937, F2
Automatic matches of the figure's words to Homo sapiens gene names (unchecked): STUB1, IL4R, CTNNB1, TGFB2, IL13RA1, IL13RA2

Caption: IL-4Rα expression is regulated in the steady state by Hepatocyte growth factor-regulated tyrosine substrate (Hrs) (A). Hrs binding targets the IL-4Rα to the late endosome for degradation. Downregulation of IL-4Rα occurs through STUB1 binding the cytoplasmic domain of the receptor through Hsp70 (B). Subsequent ubiquitination and degradation the IL-4Rα reduces cell surface expression and cellular responsiveness to IL-4. The IL-13Rα2 acts as a negative regulator of IL-4- but not IL-13-induced signaling through the type II IL-4 receptor (C). The IL-13Rα2 acts as a negative regulator of IL-4- but not IL-13-induced signaling through the type II IL-4 receptor although the precise mechanisms of this inhibition are not understood. IL-13Rα2 expression is induced by TNFα in fibroblasts and leads to AP-1 driven pro-fibrotic reprogramming (D). YKL40 binds binds to the IL-13Rα2 chain leading to serine 473 phosphorylation in addition to triggering ERK signaling (E). AKT phosphorylation following binding of YKL40 to IL-13Rα2 activates a myriad of signaling pathways including FoxO1/3 and the Wnt/b-catenin pathway. Hepatocyte growth factor-regulated tyrosine substrate, Hrs: STIP1 homology and U-Box containing protein 1, STUB1; heat shock protein 70, Hsp70; forkhead box protein O, FoxO; transforming growth factor-β, TGF-β; activator protein-1, AP-1.
